A biosynthetic gene cluster
Organism: Unknown. Unclassified. (NCBI taxon 12908)
Biosynthetic class: PKS
Locus: GP697151.1
Annotation: completeness unknown, quality questionable.

Genes, in cluster order
- ctg1_orf1
- ctg1_orf2. predicted role: biosynthetic, additional; domains fabH
- ctg1_orf3. predicted role: biosynthetic, additional
- ctg1_orf4. predicted role: regulatory
- ctg1_orf5. predicted role: biosynthetic, additional; domains NTP_transf_3
- ctg1_orf6. predicted role: biosynthetic, additional; domain order NAD_binding_4
- ctg1_orf7. predicted role: biosynthetic; domain order PKS_KS(Hybrid-KS) - PKS_AT - PKS_PP - PKS_KS(Modular-KS) - PKS_AT - PKS_DH - PKS_KR - ACP - PKS_KS(Modular-KS) - PKS_AT - PKS_KR - ACP - PKS_Docking_Cterm
- ctg1_orf8. predicted role: biosynthetic; domain order PKS_Docking_Nterm - PKS_KS(Modular-KS) - PKS_AT - PKS_KR - ACP
- ctg1_orf9. predicted role: biosynthetic; domain order PKS_Docking_Nterm - PKS_KS(Modular-KS) - PKS_AT - PKS_KR - PKS_PP - PKS_Docking_Cterm
- ctg1_orf10. predicted role: biosynthetic; domain order PKS_KS(Modular-KS) - PKS_AT - PKS_KR - PKS_PP - PKS_KS(Modular-KS) - PKS_AT - PKS_DH - PKS_KR - PKS_PP - PKS_Docking_Cterm
- ctg1_orf11. predicted role: biosynthetic; domain order PKS_Docking_Nterm - PKS_KS(Modular-KS) - PKS_AT - PKS_DH - PKS_KR - PKS_PP - Thioesterase
- ctg1_orf12. predicted role: biosynthetic, additional; domain order Thioesterase
- ctg1_orf13. predicted role: biosynthetic, additional; domains MGT
- ctg1_orf14. predicted role: biosynthetic, additional; domains dTDP_sugar_isom
- ctg1_orf15. predicted role: transport
- ctg1_orf16. predicted role: transport
- ctg1_orf17. predicted role: regulatory
- ctg1_orf18. predicted role: regulatory
- ctg1_orf19. predicted role: biosynthetic, additional; domains RmlD_sub_bind
- ctg1_orf20. predicted role: biosynthetic, additional
- ctg1_orf21
- ctg1_orf22. predicted role: biosynthetic, additional; domain order PKS_ER
- ctg1_orf23
- ctg1_orf24

References: patent WO2006053313A2

This cluster makes elaiophylin (MIBiG BGC0000053).

Compounds
- elaiophylin: C54H88O18, 1024.5971 Da; SMILES CC[C@H]1[C@@H](C[C@](O[C@@H]1C)(O)[C@H]([C@H](O)[C@@H]([C@H]2OC(=O)/C=C/C=C/[C@@H]([C@H](OC(=O)/C=C/C=C/[C@@H]2C)[C@H]([C@@H](O)[C@@H]([C@@]3(O[C@@H]([C@H]([C@@H](C3)O[C@@H]4O[C@H]([C@H]([C@H](C4)O)O)C)CC)C)O)C)C)C)C)C)O[C@@H]5O[C@H]([C@H]([C@H](C5)O)O)C; bioactivity: cytotoxic; database ids pubchem:6444206